# RBPJ
Type: protein
Organism: Homo sapiens
Identifier: Q06330
Protein name: Recombining binding protein suppressor of hairless

Targets:
RBPJ up-regulates CIR1 by binding. PMID 9874765
RBPJ up-regulates DUSP1 by binding. PMID 17158101
RBPJ up-regulates GTF2A2 by binding. PMID 9620850
RBPJ increases the expression of HES1 by binding. PMID 10520600
RBPJ up-regulates MAML2 by binding. PMID 21873209
RBPJ up-regulates MAML3 by binding. PMID 21873209
RBPJ up-regulates PAX7 by binding. PMID 22493066
RBPJ is a component of RBPJ/NOTCH (complex). PMID 21873209, PMID 23729744, PMID 12361602
RBPJ increases the expression of CDKN1A by transcriptional regulation. PMID 15866158, PMID 11432830
RBPJ up-regulates the quantity of HES1 by transcriptional regulation. PMID 10066785
RBPJ represses the expression of NFKB2 by transcriptional regulation (indirect). PMID 9528780
RBPJ represses the expression of NOTCH (protein family) by transcriptional regulation (indirect). PMID 23729744